toluene degradation V (aerobic) (via toluene-cis-diol)

Source: MetaCyc pathway diagram

Processes:
1. NADH + H+ + toluene + O2 => (1S,2R)-3-methylcyclohexa-3,5-diene-1,2-diol + NAD+
   catalysed by: toluene 1,2-dioxygenase (TodB, toluene dioxygenase iron-sulfur protein α subunit, TodA, toluene dioxygenase iron-sulfur protein β subunit) (needs or is activated by FAD) (inhibited by p-chloromercuribenzoate)
2. NAD+ + (1S,2R)-3-methylcyclohexa-3,5-diene-1,2-diol => H+ + NADH + 3-methylcatechol
   catalysed by: TodD
3. O2 + 3-methylcatechol => (2Z,4E)-2-hydroxy-5-methyl-6-oxohexa-2,4-dienoate + H+
   catalysed by: TbuE; TodE; 3-methylcatechol 2,3-dioxygenase; TomB
4. (2Z,4E)-2-hydroxy-5-methyl-6-oxohexa-2,4-dienoate + H2O => acetate + (2Z)-2-hydroxypenta-2,4-dienoate + H+
   catalysed by: TodF; 2-hydroxy-6-oxohepta-2,4-dienoate hydrolase; 2-hydroxymuconate semialdehyde hydrolase
5. (2Z)-2-hydroxypenta-2,4-dienoate + H2O => (S)-4-hydroxy-2-oxopentanoate
   catalysed by: TodG; MhpD (needs or is activated by Mn2+) (inhibited by oxalate); CnbE; 2-oxopent-4-enoate hydratase; AhdF (needs or is activated by Mg2+) (inhibited by Hg2+); XylJ
6. (S)-4-hydroxy-2-oxopentanoate <=> acetaldehyde + pyruvate
   catalysed by: XylK; TodH; 4-hydroxy-2-oxovalerate aldolase; CmtG; MhpE; DmpG (needs or is activated by Mn2+) (inhibited by NADH, Zn2+)
7. NAD+ + coenzyme A + acetaldehyde <=> NADH + acetyl-CoA + H+
   catalysed by: AdhE; DmpF; CmtH; AdhE (needs or is activated by a thiol, Fe2+, NAD+, 3-pyridinecarboxaldehyde adenine dinucleotide) (inhibited by ADP-D-ribose, guaiacol, benzaldehyde, AMP); EutE; aldehyde dehydrogenase; MhpF; 133318 [chloroplast]; TodI; acetaldehyde dehydrogenase

Identifier: PWY-5179
